# MutS-alpha-PK-zeta complex

Organism: Homo sapiens
Source: CORUM
Purification: anti bait coimmunoprecipitation
Reference: PMID 15808853

PKC zeta protects MutS-alpha protein complex from degradation. PKC zeta interacts with hMSH2 and hMSH6 proteins and phosphorylates both.

Subunits (3):
- PRKCZ (protein kinase C zeta): Protein kinase C zeta type
- MSH6 (mutS homolog 6): DNA mismatch repair protein Msh6
- MSH2 (mutS homolog 2): DNA mismatch repair protein Msh2

Functions: DNA repair; ubiquitin-dependent protein catabolic process; proteasome-mediated ubiquitin-dependent protein catabolic process
